YNCP0001C (SGD:S000006776)
Organism: Saccharomyces cerevisiae S288C
Type: Gene Ontology causal activity model

Annotated activities:
- YNCP0001C acts in translational elongation [PMID 9023104]
- YNCP0001C has triplet codon-amino acid adaptor activity [PMID 9023104]
Other statements:
- YNCP0001C (located in cytosol) [PMID 9023104]